Coenzyme A biosynthesis in Rhizobium leguminosarum bv. trifolii (strain WSM2304)

Class: Cofactor biosynthesis

Sub-pathway: CoA from (R)-pantothenate
Step 1 of 5: Pantothenate kinase, gene coaA (Rleg2_3973), UniProt B5ZV89, EC 2.7.1.33
  (R)-pantothenate + ATP = (R)-4'-phosphopantothenate + ADP + H(+) [RHEA:16373]
  Location: Cytoplasm
  Evidence for the pathway: by sequence model
Step 4 of 5: Phosphopantetheine adenylyltransferase, gene coaD (Rleg2_1748), UniProt B5ZPR5, EC 2.7.7.3
  (R)-4'-phosphopantetheine + ATP + H(+) = 3'-dephospho-CoA + diphosphate [RHEA:19801]
  Cofactors: Mg(2+)
  Location: Cytoplasm
  Evidence for the pathway: by sequence model
